# Hemopexin (gene HPX, UniProt Q3SZV7, BMDBP01494)

Organism: Bos taurus
Type: enzyme
General function: Involved in iron ion binding
Specific function: Binds heme and transports it to the liver for breakdown and iron recovery, after which the free hemopexin returns to the circulation.

## Associated metabolites
Iron; Heme